# (R)-carnitine
Type: small molecule
Organism: Homo sapiens
Identifier: CHEBI:16347

Curated causal relations that act on it:
- CPT1A (Carnitine O-palmitoyltransferase 1, liver isoform) down-regulates the quantity of (R)-carnitine (small molecule) by chemical modification.
  Evidence (PMID 14517221; Homo sapiens): Carnitine palmitoyltransferase 1A (CPT1A) is the key regulatory enzyme of hepatic long-chain fatty acid beta-oxidation. The first component of this system is CPT1, an integral mitochondrial outer membrane protein, which catalyzes the transfer of long-chain acyl group of the acyl-CoA ester to carnitine. CPT1 is tightly regulated by its physiological inhibitor malonyl-CoA, the first intermediate in fatty acid biosynthesis. Three CPT1 isoforms with various tissue distribution and encoded by distinct genes have been identified (1., 2.): a liver (CPT1A or L-CPT1) (8.), a muscle (CPT1B or M-CPT1) (9.), and a brain isoform (CPT1C).
- CPT1B (Carnitine O-palmitoyltransferase 1, muscle isoform) down-regulates the quantity of (R)-carnitine (small molecule) by chemical modification.
  Evidence (PMID 14517221; Homo sapiens): Carnitine palmitoyltransferase 1A (CPT1A) is the key regulatory enzyme of hepatic long-chain fatty acid beta-oxidation. The first component of this system is CPT1, an integral mitochondrial outer membrane protein, which catalyzes the transfer of long-chain acyl group of the acyl-CoA ester to carnitine. CPT1 is tightly regulated by its physiological inhibitor malonyl-CoA, the first intermediate in fatty acid biosynthesis. Three CPT1 isoforms with various tissue distribution and encoded by distinct genes have been identified (1., 2.): a liver (CPT1A or L-CPT1) (8.), a muscle (CPT1B or M-CPT1) (9.), and a brain isoform (CPT1C).
- CPT1C (Palmitoyl thioesterase CPT1C) down-regulates the quantity of (R)-carnitine (small molecule) by chemical modification.
  Evidence (PMID 14517221; Homo sapiens): Carnitine palmitoyltransferase 1A (CPT1A) is the key regulatory enzyme of hepatic long-chain fatty acid beta-oxidation. The first component of this system is CPT1, an integral mitochondrial outer membrane protein, which catalyzes the transfer of long-chain acyl group of the acyl-CoA ester to carnitine. CPT1 is tightly regulated by its physiological inhibitor malonyl-CoA, the first intermediate in fatty acid biosynthesis. Three CPT1 isoforms with various tissue distribution and encoded by distinct genes have been identified (1., 2.): a liver (CPT1A or L-CPT1) (8.), a muscle (CPT1B or M-CPT1) (9.), and a brain isoform (CPT1C).